MNXR157836: Metabolism (Formation/Degradation) of GluThrLys

Reaction: L-lysine + L-threonine + L-glutamate = Glutamyl-Threonyl-Lysine + 2 H2O
Mass and charge balanced.
Compounds:
- L-lysine (MNXM1364268; chebi:32551), C6H15N2O2, charge 1, SMILES [NH3+]CCCC[C@H]([NH3+])C(=O)[O-]
- L-threonine (MNXM142; chebi:57926), C4H9NO3, charge 0, SMILES C[C@@H](O)[C@H]([NH3+])C(=O)[O-]
- L-glutamate (MNXM741173; chebi:29985), C5H8NO4, charge -1, SMILES [NH3+][C@@H](CCC(=O)[O-])C(=O)[O-]
- Glutamyl-Threonyl-Lysine (MNXM744721; biggM:gluthrlys), C15H28N4O7, charge 0, SMILES C[C@@H](O)[C@H](NC(=O)[C@H](N)CCC(=O)[O-])C(=O)N[C@H](CCCC[NH3+])C(=O)O
- H2O (WATER; mnx:WATER), H2O, charge 0, SMILES [H]O[H]

The same reaction in each source database:
- BiGG GLUTHRLYSr (Metabolism (Formation/Degradation) of GluThrLys): L-Glutamate + L-Lysine + L-Threonine = 2 H2O H2O + Glutamyl-Threonyl-Lysine
- VMH GLUTHRLYSr: 2 Water + Glutamyl-Threonyl-Lysine => L-glutamate + L-threonine + L-lysine
